Curated chemical-gene interactions, Comparative Toxicogenomics Database
Organism: Homo sapiens

The compound analog results in increased expression of mRNA:
- CTSD, PGR, PLAT, TFF1 (PMID 15219790)

The compound analog results in decreased expression of mRNA:
- ESR1 (PMID 15219790)

Interactions in context:
- the compound analog binds to and affects the activity of ESR1 protein (PMID 15219790)

Compound: Estrenes (MeSH D004963)
